MNXR184115: 3-dehydro-bile acid Delta(4,6)-reductase

Reaction: NADH (MNXM10) + H(+) (MNXM1) + 12alpha-hydroxy-3-oxochola-4,6-dien-24-oate (MNXM735910) = 12alpha-hydroxy-3-oxochola-4-en-24-oate (MNXM26720) + NAD(+) (MNXM8)
Mass and charge balanced.
EC numbers: 1.3.1.114 (3-dehydro-bile acid Delta(4,6)-reductase)

The same reaction in each source database:
- MetaCyc RXN-19429: 12-alpha-hydroxy-3 oxochol-4-enoate + NAD+ <= 12-alpha-hydroxy-3 oxochola-4,6-dienoate + NADH + H+
- Rhea 74303: 12alpha-hydroxy-3-oxochola-4-en-24-oate + NAD(+) = 12alpha-hydroxy-3-oxochola-4,6-dien-24-oate + NADH + H(+)
- ModelSEED rxn41554: NAD + 12-alpha-hydroxy-3 oxochol-4-enoate = NADH + H+ + 12alpha-Hydroxy-3-oxochola-4,6-dienoate
